Organism: Pseudomonas aeruginosa PAO1
Location: Cytoplasmic Membrane
General function: carbon utilization, cellular catabolic process, alkane catabolic process, lipid metabolic process
Specific function: alkane 1-monooxygenase activity

Gene Ontology:
Function: alkane 1-monooxygenase activity
Process: carbon utilization; cellular catabolic process; alkane catabolic process; lipid metabolic process

Protein: alkane-1-monooxygenase (alkB1, PA2574)